Regulator: RCHY1
Type: protein
Organism: Homo sapiens
Identifier: Q96PM5
Protein name: RING finger and CHY zinc finger domain-containing protein 1

Targets:
1. RCHY1 down-regulates the activity of POLH by monoubiquitination at Lys694, Lys682, Lys709, Lys686. PMID 21791603
2. RCHY1 destabilizes COPE by polyubiquitination. PMID 17721809